# Salvinorin A
KEGG compound C20196

Properties:
  Formula: C23H28O8
  Exact mass: 432.1784
  Mol weight: 432.46

Classification:
  Phytochemical compounds > Terpenoids > Diterpenoids (C20) > Clerodanes

Cross-references:
  CAS: 83729-01-5
  PubChem: 163311939
  KNApSAcK: C00034669
